C5AR1 (Homo sapiens): relations recorded in Comparative Toxicogenomics Database
Pathway Commons computed the links between genes from records about chemicals. Many just mean that two genes share a chemical or a treatment in the cited papers.

C5AR1 has its expression controlled by DLGAP1-AS2 [PMID 33656867].
C5AR1 has its state changed by CXCL8 [PMID 25435355, 28238931]; HSPA1A [PMID 25435355, 31730894].
C5AR1 is affected by 2,3,7,8-tetrachlorodibenzodioxine [PMID 20106945, 21632981, 21998131, 26290441, 32109520, 34747641]; 2-naphthylamine [PMID 18247414]; 3,3',4,4'-tetrachlorobiphenyl [PMID 20638727]; Aflatoxin B2 alpha [PMID 30157460]; N(alpha)-methyl-L-tryptophan [PMID 31054353]; N-Nitrosopyrrolidine [PMID 32234424]; Nicotine [PMID 18247414]; Zinc deficiency [PMID 18593933]; all-trans-retinoic acid [PMID 33167477]; aristolochic acid A [PMID 33212167]; benzo[a]pyrene [PMID 18247414, 22316170, 25435355, 27901495]; benzo[e]pyrene [PMID 30157460]; bisphenol A [PMID 30903817]; butanal [PMID 26079696]; cisplatin [PMID 27392435]; crocidolite asbestos [PMID 17331233, 25351596]; cyclosporin A [PMID 20106945, 21632981, 25562108]; fenbuconazole [PMID 15942997]; leflunomide [PMID 28988120]; methapyrilene [PMID 30157460]; methotrexate [PMID 17400583]; naphthoquinone [PMID 23811387]; nickel atom [PMID 24768652, 25583101]; ozone [PMID 35430440]; quercetin [PMID 21632981].
C5AR1 is affected by resorcinol [PMID 22623647]; silicon dioxide [PMID 25351596, 25895662]; sodium arsenite [PMID 34032870]; tris(2-butoxyethyl) phosphate [PMID 29024780]; tris(2-chloroethyl) phosphate [PMID 29143341]; urethane [PMID 28818685].